A human disease entry

Genes
  FSHR (follicle stimulating hormone receptor)

Pathways
  cAMP signaling pathway (hsa04024)
  Ovarian steroidogenesis (hsa04913)
  Neuroactive ligand-receptor interaction (hsa04080)

The disease described above: Ovarian hyperstimulation syndrome
KEGG disease H01039
Category: Reproductive system disease

Ovarian hyperstimulation syndrome (OHSS) is typically an iatrogenic complication of ovulation induction (OI) occurring during the luteal phase or early pregnancy. OHSS is characterised by a cystic enlargement of the ovaries and an acute fluid shift from the intravascular to the third space, which may result in ascites, pleural infusions, pericardial infusion, and even generalized edema. Majority of OHSS cases have been associated with the use of gonadotrophins for OI in anovulatory women or for ovarian stimulation (OS) in the context of assisted reproductive technology (ART). Recurrent cases and familial occurrence of OHSS have been described, and different mutations in the follicle-stimulating hormone receptor (FSHr) have been reported in these cases. Polycystic ovarian syndrome (PCOS) appears to be the major predisposing factor for OHSS in a large number of studies.

Classification
  Human diseases in ICD-11 classification > 16 Diseases of the genitourinary system > Diseases of the female genital system > GA32  Complications associated with medically assisted reproduction

Cross-references
  ICD-11: GA32.0
  MeSH: D016471
  OMIM: 608115

References
  Kasum M. New insights in mechanisms for development of ovarian hyperstimulation syndrome. Coll Antropol 34:1139-43 (2010)
  Vloeberghs V et al. Ovarian hyperstimulation syndrome and complications of ART. Best Pract Res Clin Obstet Gynaecol 23:691-709 (2009) PMID:19632900 [description, gene, environmental factor]
  Humaidan P et al. Preventing ovarian hyperstimulation syndrome: guidance for the clinician. Fertil Steril 94:389-400 (2010) doi:10.1016/j.fertnstert.2010.03.028
  Ovarian hyperstimulation syndrome. Fertil Steril 86:S178-83 (2006) doi:10.1016/j.fertnstert.2006.08.021
